Hippo signaling pathway
Ubiquitin-Dependent Regulation of the Mammalian Hippo Pathway: Therapeutic Implications for Cancer. Thanh Hung Nguyen, et al. Cancers (Basel). 2018 Apr;10(4):121. PMC5923376, Figure 2

Graphic representation of key components of the Hippo signaling network, indicating major ubiquitin-dependent regulatory factors and how they impact the pathway.

Automatic matches of the figure's words to Homo sapiens gene names (unchecked): LATS1, LATS2, USP9X, MST1, SAV1, SIAH2, ITCH, NEDD4, AMOT, YOD1
